Glyoxylate Metabolism in Escherichia coli str. K-12 substr. W3110
Subsystem of iY75_1357, a genome-scale metabolic model of Escherichia coli str. K-12 substr. W3110. It holds 4 reactions and 4 genes.

1. Glyoxalate carboligase, EC 4.1.1.47
   2 Glyoxylate + H+ → 2-Hydroxy-3-oxopropanoate + CO2  (cytosol)
   Genes: Y7U_RS02600
   Rhea 10138, 10139; KEGG R00013; MetaNetX MNXR100303

2. Glycerate kinase, EC 2.7.1.31
   ATP + (R)-Glycerate → 3-Phospho-D-glycerate + ADP + H+  (cytosol)
   Genes: Y7U_RS02630
   Rhea 23518, 23519; KEGG R01514; MetaNetX MNXR100328

3. Glycolate dehydrogenase (NAD), EC 1.1.1.79, 1.1.1.26, 1.1.1.29
   Glyoxylate + H+ + NADH → Glycolate + NAD+  (cytosol)
   Genes: Y7U_RS19380 or ghrA [Y7U_RS05380]
   Rhea 18231, 18230; KEGG R00717; MetaNetX MNXR100331

4. Glycolate dehydrogenase (NADP), EC 1.1.1.79
   Glyoxylate + H+ + NADPH → Glycolate + NADP+  (cytosol)
   Genes: ghrA [Y7U_RS05380] or Y7U_RS19380
   Rhea 10995, 10994; KEGG R00465; MetaNetX MNXR100332